Triamterene
Bos taurus, Comparative Toxicogenomics Database, MeSH D014223

Triamterene results in decreased activity of protein:
- ACE (PMID 34352275)
